KMT2B: pathway-derived functional interactions
Reactome functional interaction network. Organism: Homo sapiens.

KMT2B acts on and is inhibited (-) by [activation, inhibition] HDAC1, PRMT6, SIN3A.
KMT2B is acted on by [catalysis] TASP1.
KMT2B is functionally linked, without direction, to [same complex, shared input] AKAP8L, ASH2L, DPY30, EP300, GATA1, KAT2B, MEN1, PRMT1, PSIP1, RBBP5, WDR5, ZFPM1.
KMT2B is inhibited by (-) [inhibition, same complex, shared input] CBFB, H3-3A, H3C1, H3C15, H4C1, RUNX1.